A KEGG ortholog group

Pathways
- Polycomb repressive complex (map03083)

Diseases
- Luo-Schoch-Yamamoto syndrome (H02587)

Functional classification
- KEGG Orthology (KO) > Brite Hierarchies > Protein families: genetic information processing > Ubiquitin system
- KEGG Orthology (KO) > Brite Hierarchies > Protein families: genetic information processing > Chromosome and associated proteins
- Enzymes > 2. Transferases > 2.3  Acyltransferases > 2.3.2  Aminoacyltransferases > 2.3.2.27  RING-type E3 ubiquitin transferase
- Ubiquitin system > Ubiquitin ligases (E3) > Single Ring-finger type E3 > Other single Ring-finger type E3
- Chromosome and associated proteins > Eukaryotic type > Histone modification proteins > Polycomb repressive complex (PRC) and associated proteins > Canonical PRC1 (PRC1.2/1.4)
- Chromosome and associated proteins > Eukaryotic type > Histone modification proteins > Polycomb repressive complex (PRC) and associated proteins > Noncanonical PRC1 (PRC1.1)
- Chromosome and associated proteins > Eukaryotic type > Histone modification proteins > Polycomb repressive complex (PRC) and associated proteins > Noncanonical PRC1 (PRC1.3/1.5)
- Chromosome and associated proteins > Eukaryotic type > Histone modification proteins > Polycomb repressive complex (PRC) and associated proteins > Noncanonical PRC1 (PRC1.6)

The ortholog described above: E3 ubiquitin-protein ligase RNF1/2
KEGG ortholog K10695
Symbol: RNF1_2
EC: 2.3.2.27

Genes in model organisms
- Homo sapiens (human): RING1, RNF2
- Mus musculus (house mouse): Ring1, Rnf2
- Drosophila melanogaster (fruit fly): Sce
- Arabidopsis thaliana (thale cress): RING1B, RING1A
- Rattus norvegicus (rat): Rnf2, Ring1
- Danio rerio (zebrafish): rnf2
- Oryza sativa japonica (Japanese rice): 4327619, 9272357

References
- Wang H et al. Role of histone H2A ubiquitination in Polycomb silencing. Nature 431:873-8 (2004) PMID:15386022
